MNXR158731: Acyl Coenzyme A:Cholesterol O-Acyltransferase

Reaction: Cholesterol-Ester-Cis-Vac + CoA = Vaccenyl coenzyme A + cholesterol
Not balanced or not checked.

The same reaction in each source database:
- BiGG HMR_3640 (Acyl Coenzyme A:Cholesterol O-Acyltransferase): Coenzyme A + Cholesterol-Ester-Cis-Vac = Chsterol c + Vaccenyl coenzyme A
